Reaction: L-histidine (MNXM1107769) [side 1] + ATP (MNXM3) [side 2] = L-histidine (MNXM1107769) [side 2] + ADP (MNXM40333) [side 2]
Not balanced or not checked. Transport between compartments.
Compounds:
- L-histidine (MNXM1107769; chebi:57595), C6H9N3O2, charge 0, SMILES [NH3+][C@@H](CC1=CNC=N1)C(=O)[O-]
- ATP (MNXM3; chebi:30616), C10H12N5O13P3, charge -4, SMILES NC1=NC=NC2=C1N=CN2[C@@H]1O[C@H](COP(=O)([O-])OP(=O)([O-])OP(=O)([O-])[O-])[C@@H](O)[C@H]1O
- ADP (MNXM40333; chebi:456216), C10H12N5O10P2, charge -3, SMILES NC1=NC=NC2=C1N=CN2[C@@H]1O[C@H](COP(=O)([O-])OP(=O)([O-])[O-])[C@@H](O)[C@H]1O

The same reaction in each source database:
- ModelSEED: ATP [inside] + Histidine [outside] = ADP [inside] + Histidine [inside]

Names: JM_Cre_656

Source identifiers: ModelSEED rxn34135
MetaNetX MNXR180584
